A lipid-related gene of Rattus norvegicus (LIPID MAPS Proteome Database).

GO function: protein prenyltransferase activity (IEA)
GO process: protein prenylation (IEA)
Domains: Protein prenyltransferase, alpha subunit

The entry described above is Ptar1, protein prenyltransferase alpha subunit repeat containing 1 (Rattus norvegicus).